# High-throughput cluster 237
Organism: Saccharomyces cerevisiae S288C
Source: YHTP2008, clusters from affinity purification and mass spectrometry

Subunits:
1. LSB3
2. SLA2